ModelSEED biochemistry: reactions without an EC number (Primary Database) (part 25 of 108)

21104 reactions.

ATP + L-Proline + CPD-17919 <=> PPi + AMP + H+ + CPD-17920
  aureobasidin A synthetase, rxn42121; MetaCyc RXN-16641
NADPH + O2 + H+ + Ethylamine => H2O + NADP + NH3 + Acetaldehyde
  unnamed reaction, rxn42123; MetaCyc RXN-13592
O2 + 2 H+ + 1-18:3-2-18:2-digalactosyldiacylglycerol + 2 Reduced-ferredoxins <=> 2 H2O + 1,2-(9Z,12Z,15Z-octadecatrienoyl)-3-O-[alpha-D-galactosyl-(1->6)-O-beta-D-galactosyl]-sn-glycerol + 2 Oxidized-ferredoxins
  unnamed reaction, rxn42124; MetaCyc RXN-8311
UDP-glucose + 13-O-beta-sophorosyl-steviol <=> UDP + H+ + rebaudioside B
  steviolbioside 3'-O-UDP glucosyltransferase, rxn42126; MetaCyc RXN-13516; Rhea 61752, 61753, 61754, 61755
4-hydroxy-2-methyl-4-[(2E,6E)-3,7,11-trimethyldodeca-2,6,10-trien-1-yl]quinolin-3(4H)-one 1-oxide <=> 4-hydroxy-2-methyl-3-oxo-4-farnesyl-3,4-dihydroquinoline-1-oxide
  unnamed reaction, rxn42127; dG'0 0.0 +/- 0.0 kcal/mol (eQuilibrator); MetaCyc RXN-17334; Rhea 49020, 49021, 49022, 49023
O2 + Reduced flavin + 11-Oxo-beta-amyrin <=> H2O + H+ + Flavin + 30-hydroxy-11-oxo-beta-amyrin
  unnamed reaction, rxn42128; MetaCyc RXN-13492
20-hydroxy-fusarin => carboxy-fusarin C
  unnamed reaction, rxn42129; MetaCyc RXN-16743; not balanced as written (MI:H:-3/O:1|CI:-1)
NADH + H+ + 2 Quinones <=> NAD + 2 Semiquinones
  unnamed reaction, rxn42131; MetaCyc RXN0-6722
2 O2 + 2 Reduced flavin + prochaetoglobosin I <=> 2 H2O + 2 H+ + 2 Flavin + cytoglobosin D
  unnamed reaction, rxn42132; MetaCyc RXN-16182
C-glucosyl-2-hydroxyflavanone <=> H2O + 2 H+ + Vitexin
  unnamed reaction, rxn42133; MetaCyc RXN-11686
O2 + Cyclo(L-leucyl-L-phenylalanyl) => H2O2 + cyclo[(Z)-alpha,beta-didehydrophenylalanyl-L-leucyl]
  unnamed reaction, rxn42134; MetaCyc RXN-14308
GSH + 1-aci-nitro-2-(4-hydroxyphenyl)ethane <=> H2O + (E)-1-(glutathion-S-yl)-N-hydroxy-2-(4-hydroxyphenyl)ethan-1-imine
  unnamed reaction, rxn42136; MetaCyc RXN-18757
Dehydrospermidine + BCCP-monomers <=> 1,3-Propanediamine + N-4-aminobutylidene-enzyme-lysine
  unnamed reaction, rxn42141; MetaCyc RXN-13415
(2-aminobenzoyl)acetyl-CoA => CoA + H+ + 4-Hydroxy-2-quinolone
  unnamed reaction, rxn42145; MetaCyc RXN-17704
4 NADPH + 2 S-Adenosyl-L-methionine + Acetyl-CoA + 5 H+ + 4 Malonyl-CoA + ACP <=> 3 H2O + 4 NADP + 5 CoA + 4 CO2 + 2 S-Adenosyl-homocysteine + CPD-17125
  pretenellin A pentaketide synthase, rxn42146; MetaCyc RXN-15885; not balanced as written (CI:1)
H2O + Linuron => CO2 + 3,4-Dichloroaniline + N,O-dimethylhydroxylamine
  unnamed reaction, rxn42147; MetaCyc RXN-15526
O2 + 2 H+ + Donor-H2 + dihydrogeodin <=> 2 H2O + Acceptor + estin
  unnamed reaction, rxn42148; MetaCyc RXN-13553; not balanced as written (CPDFORMERROR)
DMAPP + (R)-benzodiazepine dione => PPi + aszonalenin
  unnamed reaction, rxn42149; MetaCyc RXN-15668
NH3 + indolmycin B => (2R,4E)-2-amino-5-({[(2S,3R)-2-hydroxy-3-(1H-indol-3-yl)butanamido]methanimidoyl}amino)pent-4-enoate
  unnamed reaction, rxn42151; MetaCyc RXN-17536
UDP-glucose + pelargonidin 3-O-[2"-O-(xylosyl)] glucoside => UDP + H+ + pelargonidin 3-sambubioside-5-glucoside
  unnamed reaction, rxn42159; dG'0 -18.3 +/- 0.5 kcal/mol (eQuilibrator); MetaCyc RXN-16779
O2 + Vetispiradiene + Reduced flavin <=> H2O + H+ + Flavin + Solavetivol
  HPO, rxn42160; MetaCyc RXN-4842
3 ATP + L-Tryptophan + 2 Anthranilate => H2O + 3 PPi + 3 AMP + H+ + (7S)-7-(1H-Indol-3-ylmethyl)quinazolino[3,2-d][1,4]benzodiazepine-6,9(7H,14H)-dione
  unnamed reaction, rxn42162; MetaCyc RXN-15798
8-O-methylanhydrofusarubinlactol => 8-O-methyl-fusarubinlactone
  unnamed reaction, rxn42164; MetaCyc RXN-16866; not balanced as written (MI:O:-1)
ATP + L-Arginine + 2-amino-4-hydroxy-5-phosphonopentanoate <=> ADP + Phosphate + H+ + L-arginyl-4-hydroxy-5-phosphonopentanoate
  2-amino-4-hydroxy-5-phosphonopentanoate-arginine ligase, rxn42168; MetaCyc RXN-15552
H2O + (11Z,14Z,17Z)-icosa-11,14,17-trienoyl-CoA => CoA + H+ + ETA
  unnamed reaction, rxn42171; dG'0 -6.7 +/- 1.5 kcal/mol (dGPredictor); MetaCyc RXN-12998
UDP-glucose + genistin => UDP + H+ + genistein 7-O-gentiobioside
  genistin 1,6-glucosyltransferase, rxn42172; MetaCyc RXN-13831
CMP-N-acetylneuraminate + Galactosylated-N-Glycan <=> CMP + H+ + 13-Sial-Gal-N-glycans
  unnamed reaction, rxn42180; MetaCyc RXN-19002
2 ATP + L-Tryptophan + L-Histidine => 2 PPi + 2 AMP + 2 H+ + HTD
  unnamed reaction, rxn42181; MetaCyc RXN-16124
NADP + (9Z)-18-hydroxyoctadec-9-enoyl-CoA <=> NADPH + H+ + 18-oxo-9Z-octadec-9-enoyl-CoA
  unnamed reaction, rxn42182; dG'0 6.9 +/- 0.3 kcal/mol (eQuilibrator); MetaCyc RXN-2121
ATP + UDP-MurNAc + L-Ala-gamma-D-Glu-DAP-D-Ala <=> ADP + Phosphate + H+ + UDP-N-acetylmuramoyl-L-Ala-D-gamma-Glu-6-carboxy-L-Lys-D-Ala
  unnamed reaction, rxn42183; dG'0 -6.2 +/- 0.5 kcal/mol (eQuilibrator); MetaCyc RXN0-7022
H2O + NAD + 1-[[2-(acetylamino)-2-carboxyethyl]thio]-2-amino-3-oxo-8-formyl-3H-phenoxiazine => NADH + 2 H+ + Grixazone B
  grixazone B synthase, rxn42185; dG'0 -8.9 +/- 0.4 kcal/mol (eQuilibrator); MetaCyc RXN-13869
GDP-mannose + Man-12-Man-Proteins <=> GDP + H+
  unnamed reaction, rxn42186; MetaCyc RXN-19015; not balanced as written (MI:C:-21/H:-35/N:-1/O:-17/R:-3|CI:-1)
NH3 + 2-Oxo-5-guanidinopentanoate => H2O + 5-carbamimidamido-2-iminopentanoate
  unnamed reaction, rxn42187; MetaCyc RXN-15850; Rhea 43584, 43585, 43586, 43587
UDP-GalNAc + (Rib-ol)-P-Glc-AATGal-PP-undecaprenol <=> UDP + H+ + GalNAc-(Rib-ol)-P-Glc-AATGal-PP-undecaprenol
  unnamed reaction, rxn42190; dG'0 -3.6 +/- 0.5 kcal/mol (eQuilibrator); MetaCyc RXN-18044
(4S,5R,6R)-5,6-epoxy-4-hydroxy-2-hydroxymethylcyclohex-2-en-1-one => H2O + Gentisate aldehyde
  isoepoxydon synthase, rxn42192; MetaCyc RXN-15480
Ergosterol + UV <=> Vitamin D2
  unnamed reaction, rxn42193; MetaCyc RXN-14252; not balanced as written (CPDFORMERROR)
O2 + L-Phenylalanine + Tetrahydrobiopterin => L-Tyrosine + 4alpha-hydroxy-5,6,7,8-tetrahydrobiopterin
  unnamed reaction, rxn42194; MetaCyc RXN66-569
H2O + FAD + 2-aminomalonyl-semialdehyde-PCP <=> FADH2 + Aminomalonyl-PCP
  unnamed reaction, rxn42195; MetaCyc RXN-16908
ACP + (L-prolyl)adenylate <=> AMP + H+ + Peptidyl-Carrier-Protein-L-proline
  unnamed reaction, rxn42198; MetaCyc RXN-19084; not balanced as written (MI:-:-1/C:3/H:5/N:1/O:1/R:1|CI:3)
O2 + Costunolide + Reduced flavin <=> H2O + H+ + Flavin + 3beta-hydroxycostunolide
  costunolide 3-hydroxylase, rxn42201; MetaCyc RXN-15533
Myristoyl-CoA + 1-Palmitoylglycerol 3-phosphate <=> CoA + 1-palmitoyl-2-myristoyl phosphatidate
  unnamed reaction, rxn42202; dG'0 -0.3 +/- 0.6 kcal/mol (eQuilibrator); MetaCyc RXN-17023; Rhea 35899, 35900, 35901, 35902
CTP + 5,7-diacetamido-3,5,7,9-tetradeoxy-L-glycero-D-galacto-non-2-ulosonate => PPi + 8eLeg5Ac7Ac
  unnamed reaction, rxn42205; MetaCyc RXN-17083
NADPH + O2 + H+ + 7-Deoxyloganetin => H2O + NADP + loganetin
  7-deoxyloganetin hydroxylase, rxn42206; MetaCyc RXN-15239
2 H2O + ginsenoside Rc => 2 D-Glucose + ginsenoside C-Mc
  unnamed reaction, rxn42209; MetaCyc RXN-14601
O2 + Trichodiene + Reduced flavin <=> H2O + H+ + Flavin + 2-hydroxy trichodiene
  unnamed reaction, rxn42211; MetaCyc RXN-17029
2 H2O + CDPglycerol => Phosphate + 2 H+ + Glycerol-3-phosphate + Cytidine
  unnamed reaction, rxn42212; MetaCyc RXN-18241
O2 + (4Z,7Z,10Z,13Z,15E,17S,19Z)-17-hydroxydocosa-4,7,10,13,15,19-hexaenoate => (4Z,7S,8E,10Z,13E,15Z,17S,19Z)7-hydroperoxy-17-hydroxydocosa-4,8,10,13,15,19-hexaenoate
  unnamed reaction, rxn42213; MetaCyc RXN66-511
CPD-17927 + CPD-17931 <=> D-Alanine + a nascent peptidoglycan with D,D cross-links (meso-diaminopimelate containing)
  peptidoglycan transpeptidase (Gram-negative bacteria), rxn42215; MetaCyc RXN-16659
O2 + Reduced flavin + 6-hydroxyteasterone <=> 2 H2O + H+ + Flavin + Teasterone
  unnamed reaction, rxn42217; MetaCyc RXN-16172
NADH + O2 + H+ + 2-Chloronitrobenzene => NAD + Nitrite + 3-Chlorocatechol
  unnamed reaction, rxn42218; MetaCyc RXN-16792; Rhea 57812, 57813, 57814, 57815
2 O2 + 2 Reduced flavin + levopimaradienol <=> 3 H2O + 3 H+ + L-Pimaric acid + 2 Flavin
  unnamed reaction, rxn42221; MetaCyc RXN-19784
GDP-6-deoxy-4-keto-D-arabino-heptose <=> GDP-6-deoxy-4-keto-L-xylo-heptose
  unnamed reaction, rxn42222; dG'0 0.0 +/- 0.0 kcal/mol (eQuilibrator); MetaCyc RXN-16167
2 coniferyl alcohol radical <=> Pinoresinol
  unnamed reaction, rxn42223; MetaCyc RXN-17353
NADPH + O2 + H+ + 7-Methylthioheptyl glucosinolate => H2O + NADP + 7-methylsulfinylheptyl glucosinolate
  unnamed reaction, rxn42226; MetaCyc RXNQT-4337
chlorophyll c1 + 2 Oxidized-ferredoxins <=> 2 H+ + chlorophyll c2 + 2 Reduced-ferredoxins
  unnamed reaction, rxn42228; MetaCyc RXN-17488
H2O + 1-Palmitoylglycerol 3-phosphate => Phosphate + 1-hexadecanoyl-sn-glycerol
  unnamed reaction, rxn42229; dG'0 -3.6 +/- 0.3 kcal/mol (eQuilibrator); MetaCyc RXN-19710; Rhea 53604, 53605, 53606, 53607
O2 + p-Hydroxybenzaldehyde + Reduced flavin <=> H2O + H+ + Flavin + Protocatechualdehyde
  unnamed reaction, rxn42233; MetaCyc RXN-8872
UDPglucuronate + glucosyl-(heptosyl)3-Kdo2-lipid A-phosphate <=> UDP + H+ + glucosyl-(heptosyl)3-glucosyluronate-Kdo2-lipid A-phosphate
  unnamed reaction, rxn42235; dG'0 -5.2 +/- 0.6 kcal/mol (eQuilibrator); MetaCyc RXN-14361
NAD + NADH + 2 isonicotinate acyl radical <=> H+ + 2 INH-NADH adduct
  unnamed reaction, rxn42238; MetaCyc RXN-18722
O2 + 6-Deoxotyphasterol + Reduced flavin <=> H2O + H+ + Flavin + 6-hydroxytyphasterol
  unnamed reaction, rxn42240; MetaCyc RXN-4241
CoA + tetraketide pyrone => 3,5,7-Trioxododecanoyl-CoA
  unnamed reaction, rxn42241; MetaCyc RXN-13665
O2 + Campest-4-en-3-one + Reduced flavin <=> H2O + H+ + Flavin + 22alpha-Hydroxy-campest-4-en-3-one
  unnamed reaction, rxn42242; MetaCyc RXN-4231
O2 + Reduced flavin + artemisinic aldehyde <=> H2O + 2 H+ + Flavin + artemisinate
  unnamed reaction, rxn42243; MetaCyc RXN-12314
O2 + 2 H+ + 20alpha,22beta-Dihydroxycholesterol + 2 Reduced-adrenal-ferredoxins <=> 2 H2O + Pregnenolone + Isohexanal + 2 Oxidized-adrenal-ferredoxins
  unnamed reaction, rxn42244; MetaCyc RXN66-339
e- + Oxidized-ferredoxins <=> Reduced-ferredoxins
  unnamed reaction, rxn42248; MetaCyc RXN-15468, RXN-17742; not balanced as written (MI:R:-1|CI:-1)
NADPH + O2 + H+ + PCP => H2O + NADP + Cl- + Chloranil
  unnamed reaction, rxn42249; MetaCyc PCP4MONO-RXN; Rhea 18685, 18686, 18687, 18688
3 ATP + L-Isoleucine + 9-N-methoxy-tryptophan + L-2-amino-8-oxodecanoate + CPD-17983 <=> 3 PPi + 3 AMP + 3 H+ + CPD-17982
  unnamed reaction, rxn42250; MetaCyc RXN-16683
2 H2O + 2 NAD + 2 O2 + 2 CoA + 10-cis-heptadecenoyl-CoA => 2 NADH + 2 Acetyl-CoA + 2 H2O2 + 2 H+ + 6-cis-tridecenoyl-CoA
  unnamed reaction, rxn42252; MetaCyc RXN-14770
O2 + 2 H+ + 2 Reduced-ferredoxins + CPD-17295 <=> 2 H2O + 2 Oxidized-ferredoxins + CPD-17296
  unnamed reaction, rxn42253; MetaCyc RXN-16050
DL-Glyceryl 1-phosphate + CDP-2,3-bis-O-(geranylgeranyl)-sn-glycerol <=> CMP + H+ + archaetidylglycerol phosphate
  unnamed reaction, rxn42257; MetaCyc RXN-16515
4-methyl-4-sulfanylpentan-2-one-[Cys] conjugate <=> Dehydroalanine + 4-MMP
  unnamed reaction, rxn42258; MetaCyc RXN-19557
Rhodopin => 1'-Hydroxy-gamma-carotene
  unnamed reaction, rxn42260; MetaCyc RXN-10644
H2O + N-[(S-(Z)-phenylacetohydroximoyl)-L-cysteinyl]glycine <=> Glycine + S-(Phenylacetothiohydroximoyl)-L-cysteine
  unnamed reaction, rxn42261; dG'0 -2.4 +/- 0.6 kcal/mol (eQuilibrator); MetaCyc RXN-19591
O2 + Glucoalyssin => H+ + Glucobrassicanapin + methanesulfonate
  unnamed reaction, rxn42263; MetaCyc RXNQT-4344
2 H+ + 2 e- + Ubiquinone-6 <=> Ubiquinol-6
  unnamed reaction, rxn42264; MetaCyc RXN0-5244-yea; not balanced as written (MI:R:-2|CI:-2)
2,3-dihydroxybenzoate-VibB + Seryl-EntF <=> H+ + ACP
  unnamed reaction, rxn42265; MetaCyc RXN-15891; not balanced as written (MI:C:-24/H:-34/N:-4/O:-13/P:-1/R:-2/S:-1)
ATP + ACP + 5-hexenoate <=> PPi + AMP + 5-hexenoyl-ACPs
  unnamed reaction, rxn42266; MetaCyc RXN-16463; not balanced as written (MI:C:3/H:4/N:1/O:1/R:1|CI:2)
(3E)-tetradec-3-enoyl-CoA <=> (2E)-Tetradecenoyl-CoA
  unnamed reaction, rxn42267; dG'0 0.0 +/- 0.0 kcal/mol (eQuilibrator); MetaCyc RXN-14716; Rhea 47476, 47477, 47478, 47479
H2O + S-Adenosyl-L-methionine + 7-hydroxy-bacteriochlorophyllide-d <=> L-Methionine + H+ + 5'-Deoxyadenosine + 7-dihydroxy-bacteriochlorophyllide-d
  unnamed reaction, rxn42273; MetaCyc RXN-18424
S-Adenosyl-L-methionine + fusarubinaldehyde <=> S-Adenosyl-homocysteine + H+ + 8-O-methylfusarubinaldehyde
  unnamed reaction, rxn42274; MetaCyc RXN-16858
11-cis-3-hydroxyretinal-RBPs + Apo-Rhodopsin-Rh1 <=> H2O + H+ + Retinoid-binding-proteins + Rhodopsin-Rh1
  unnamed reaction, rxn42276; MetaCyc RXN-13360; not balanced as written (CPDFORMERROR)
D-Glucose <=> D-Glucose
  unnamed reaction, rxn42277; dG'0 -2.2 +/- 0.4 kcal/mol (eQuilibrator); MetaCyc RXN-14408
(2Z)-2-hydroxypent-2-enedioyl-CoA <=> 2-oxoglutaryl-CoA
  unnamed reaction, rxn42279; dG'0 -3.9 +/- 0.2 kcal/mol (eQuilibrator); MetaCyc RXN-13097
NADP + Beta-OH-Tyr-S-NovH <=> NADPH + 2 H+ + Beta-keto-Tyr-S-NovH
  unnamed reaction, rxn42280; MetaCyc RXN-14664
Donor-H2 + (2E,8Z,11Z,14Z,17Z)-icosa-2,8,11,14,17-pentaenoyl-CoA <=> (8Z,11Z,14Z,17Z)-Icosatetraenoyl-CoA + Acceptor
  unnamed reaction, rxn42282; MetaCyc RXN-16022; not balanced as written (CPDFORMERROR)
O2 + Reduced flavin + Paspalicine <=> H2O + H+ + Flavin + Paspalinine
  unnamed reaction, rxn42285; MetaCyc RXN-15738
O2 + N-Benzylformamide + Reduced flavin <=> H2O + H+ + Flavin + 2-phenylacetonitrile oxide
  unnamed reaction, rxn42286; MetaCyc RXN-11412
H2O + 3,6-anhydrogalactofuranose + NAD-P-OR-NOP <=> 2 H+ + NADH-P-OR-NOP + 3,6-anhydro-L-galactonate
  unnamed reaction, rxn42287; MetaCyc RXN-15892
Acetyl-CoA + (5Z)-dodec-5-enoyl-CoA <=> CoA + 3-oxo-(7Z)-tetradecenoyl-CoA
  unnamed reaction, rxn42288; dG'0 7.4 +/- 0.4 kcal/mol (eQuilibrator); MetaCyc RXN-17795
H2O + Phosphoenolpyruvate + 4-O-acetyl-N-acetylmannosamine => Phosphate + N-Acetyl-7-O-acetylneuraminate
  unnamed reaction, rxn42292; dG'0 -15.1 +/- 0.4 kcal/mol (eQuilibrator); MetaCyc RXN-15654
O2 + Isethionate + Donor-H2 <=> 2 H2O + Sulfoacetaldehyde + Acceptor
  unnamed reaction, rxn42294; MetaCyc RXN-4261; not balanced as written (CPDFORMERROR)
H2O + 3-methyl-3-sulfanylhexan-1-ol-[Cys-Gly] conjugate <=> Glycine + S-(6-hydroxy-4-methylhexan-4-yl)-L-cysteine
  unnamed reaction, rxn42296; dG'0 -2.4 +/- 0.6 kcal/mol (eQuilibrator); MetaCyc RXN-19543; Rhea 62572, 62573, 62574, 62575
N-hydroxyhistamine + Salicylmethyloxazolinyl-PmsG <=> ACP + pre-pseudomonine
  unnamed reaction, rxn42297; MetaCyc RXN-19439; not balanced as written (MI:C:-3/H:-3/N:-1/O:-1/R:-1|CI:-1)
O2 + Zeinoxanthin + Reduced flavin <=> H2O + H+ + Lutein + Flavin
  unnamed reaction, rxn42299; MetaCyc RXN-5962
2 NADPH + 2 H+ + 18-hydroxy-octadecanoyl-CoA <=> 2 NADP + CoA + 1,18-octadecane-diol
  unnamed reaction, rxn42300; dG'0 -5.3 +/- 0.6 kcal/mol (eQuilibrator); MetaCyc RXN-16405
NADP + 3R-7Z-3-hydroxy-hexadec-7-enoyl-ACPs <=> NADPH + H+ + 7Z-3-oxo-hexadec-7-enoyl-ACPs
  unnamed reaction, rxn42301; MetaCyc RXN-16622
Protein-Arginine-Aminocarbinol <=> Protein-Arginine-Imidazolidine
  unnamed reaction, rxn42302; MetaCyc RXN-17635
4,4-dihydroxy-4,4'-diapolycopene <=> H2O + 4,4'-diapolycopene-4-al
  unnamed reaction, rxn42303; MetaCyc RXN-18988
NADH + H+ => NAD + GLCN
  unnamed reaction, rxn42304; dG'0 -172.4 +/- 1.6 kcal/mol (dGPredictor); MetaCyc RXN0-7101; not balanced as written (MI:C:-6/H:-9/O:-7|CI:1)
S-Adenosyl-L-methionine + 7-O-methylmyricetin <=> S-Adenosyl-homocysteine + H+ + 7,4'-dimethylmyricetin
  unnamed reaction, rxn42305; MetaCyc RXN-13911
4 O2 + Gibberellin A12 + 4 Reduced flavin <=> 6 H2O + CO2 + 3 H+ + Gibberellin A9 + 4 Flavin
  unnamed reaction, rxn42306; MetaCyc RXN-7624
S-Adenosyl-L-methionine + 5-hydroxymethylcytosine <=> S-Adenosyl-homocysteine + H+ + 2-methoxy-4-amino-5-hydroxymethylpyrimidine
  unnamed reaction, rxn42312; MetaCyc RXN-15913
Chlorophyll a + 2 Oxidized-ferredoxins <=> 3 H+ + 2 Reduced-ferredoxins + 3,8-divinyl chlorophyll a
  unnamed reaction, rxn42317; MetaCyc RXN-17494
H2O + NAD + Long-chain aldehyde <=> NADH + H+ + Higher fatty acid
  fatty aldehyde dehydrogenase, rxn42318; MetaCyc RXN66-476
CPD-20918 <=> RH + CPD-20904
  unnamed reaction, rxn42319; MetaCyc RXN-19349
UDP-glucose + 2 H+ + Apigenin <=> UDP + Phlorizin chalcone
  unnamed reaction, rxn42320; MetaCyc RXN-8283; not balanced as written (CI:-2)
H+ + (4S)-2,3-dehydroleucopelargonidin <=> H2O + Pelargonidin
  unnamed reaction, rxn42324; MetaCyc RXN-18352
2-OH-beta-keto-Tyr-S-NovH <=> H+ + 3-Amino-4,7-dihydroxycoumarin + ACP
  unnamed reaction, rxn42325; MetaCyc RXN-14548; not balanced as written (MI:C:-3/H:-4/N:-1/O:-1/R:-1|CI:-2)
protoemetine => 6,7-O,O-dimethyl-N-deacetylisoipecoside aglycon
  unnamed reaction, rxn42326; MetaCyc RXN-13793; not balanced as written (MI:C:-2/O:-3)
O2 + 3beta-hydroxy-8'-apo-beta-carotenal => Crocetin dialdehyde + (3S)-3-Hydroxycyclocitral
  unnamed reaction, rxn42327; MetaCyc RXN-15980; Rhea 43596, 43597, 43598, 43599
NAD + (S)-3-hydroxy-(9Z)-octadecenoyl-CoA <=> NADH + H+ + 3-oxo-(9Z)-octadecenoyl-CoA
  unnamed reaction, rxn42329; dG'0 6.4 +/- 0.3 kcal/mol (eQuilibrator); MetaCyc RXN-17777; Rhea 47428, 47429, 47430, 47431
CoA + Myristoyl-ACPs <=> Myristoyl-CoA + ACP
  unnamed reaction, rxn42331; MetaCyc RXN3O-8214
L-Cystathionine <=> Homocysteine + Dehydroalanine
  unnamed reaction, rxn42332; MetaCyc RXN-15131; Rhea 43020, 43021, 43022, 43023
S-Adenosyl-homocysteine + H+ + 3-(2-trimethylaminoethyl)indol-4-yl dihydrogen phosphate => S-Adenosyl-L-methionine + Psilocybin
  unnamed reaction, rxn42338; MetaCyc RXN-19123
2 Acceptor + 4,4'-dihydro-beta,beta-carotene <=> 3,4,3',4'-tetradehydroisozeaxanthin + 2 Donor-H2
  unnamed reaction, rxn42340; MetaCyc RXN-8193; not balanced as written (CPDFORMERROR)
O2 + Trichloroethanol => H2O + H+ + Trichloroacetate
  unnamed reaction, rxn42342; MetaCyc RXN-9155
2,5,6,8-tetrahydroxy-2-methyl-2H,3H,4H-naphtho[2,3-b]pyran-4-one <=> H2O + H+ + Norrubrofusarin
  unnamed reaction, rxn42344; MetaCyc RXN-16922; Rhea 62680, 62681, 62682, 62683
H2O + 3-sulfanylhexan-1-ol-[Cys] conjugate <=> NH3 + Pyruvate + 3-sulfanylhexan-1-ol
  unnamed reaction, rxn42346; dG'0 -0.1 +/- 0.7 kcal/mol (eQuilibrator); MetaCyc RXN-19550; Rhea 64744, 64745, 64746, 64747
NADP => Nicotinamide + 2'-phospho-cyclic ADP-ribose
  unnamed reaction, rxn42350; MetaCyc RXN-13971
NADPH + O2 + H+ + Caranine => H2O + NADP + Lycorine
  unnamed reaction, rxn42351; MetaCyc RXN-18152
O2 + 2 H+ + 1-(9Z-octadecenoyl)-2-(7Z,10Z-hexadecadienoyl)-3-O-beta-D-galactosyl-sn-glycerol + 2 Reduced-ferredoxins <=> 2 H2O + 1-(9Z-octadecenoyl)-2-(7Z,10Z,13Z-hexadecatrienoyl)-3-O-beta-D-galactosyl-sn-glycerol + 2 Oxidized-ferredoxins
  unnamed reaction, rxn42352; MetaCyc RXN-8303
beta-Glucogallin + 4-O-digalloyl-1,2,3,6-tetra-O-beta-D-galloylglucose <=> D-Glucose + 2,4-O-digalloyl-1,3,6-tri-O-beta-D-galloylglucose
  unnamed reaction, rxn42357; dG'0 4.5 +/- 0.6 kcal/mol (eQuilibrator); MetaCyc RXN-8727
H2O + Acceptor + quinolin-6-ol <=> Donor-H2 + 6-hydroxyquinolin-2(1H)-one
  unnamed reaction, rxn42358; MetaCyc RXN-14152; not balanced as written (CPDFORMERROR)
O2 + Reduced flavin + Long-Chain-Fatty-Acids <=> H2O + Flavin + OMEGA-HYDROXY-FATTY-ACID
  unnamed reaction, rxn42360; MetaCyc RXN-16394; not balanced as written (MI:C:-11/H:-21)
S-Adenosyl-L-methionine + 4-hydroxy-N-methyltryptamine 4-phosphate <=> S-Adenosyl-homocysteine + H+ + Psilocybin
  unnamed reaction, rxn42363; MetaCyc RXN-19092; Rhea 55576, 55577, 55578, 55579
App-his-tRNAs + 3Prime-OH-Terminated-RNAs <=> AMP + 2 H+ + RNA-Holder
  unnamed reaction, rxn42365; MetaCyc RXN-17927
NADP + 3R-hydroxy-(11Z)-eicos-11-enoyl-CoA <=> NADPH + H+ + 3-oxo-(11Z)-eicos-11-enoyl-CoA
  unnamed reaction, rxn42366; dG'0 6.3 +/- 0.3 kcal/mol (eQuilibrator); MetaCyc RXN-14484; Rhea 39243, 39244, 39245, 39246
UDP-glucose + 2'-hydroxy 3,6,7,4'-tetramethylquercetagetin => UDP + H+ + 2'-hydroxy 3,6,7,4'-tetramethylquercetagetin 3'-O-beta-D-glucoside
  2'-hydroxy 3,6,7,4'-methylquercetagetin 3'-O-glucosyltransferase, rxn42367; dG'0 -18.4 +/- 0.5 kcal/mol (eQuilibrator); MetaCyc RXN-13850
O2 + 2-Oxoglutarate + FR 900098 => CO2 + Succinate + (R)-(3-(acetylhydroxyamino)-2-hydroxypropyl)phosphonate
  unnamed reaction, rxn42372; MetaCyc RXN-15082
2-chloro-2-hydroxypropanoate => Pyruvate + H+ + Cl-
  unnamed reaction, rxn42373; MetaCyc RXN-15142
3 NADPH + 3 Acetyl-CoA + 2 H+ + ACP <=> H2O + 3 NADP + 3 CoA + CO2 + CPD-18035
  fusaric acid polyketide synthase, rxn42374; MetaCyc RXN-16717; not balanced as written (CI:1)
Formaldehyde + H+ + 2 4-coumarinol <=> H2O + Dicumarol
  unnamed reaction, rxn42375; MetaCyc RXN-13647
Cyanidin 3-O-glucoside + 1-O-beta-D-malylglucose <=> D-Glucose + cyanidin 3-O-(6"-O-malyl-beta-D-glucoside)
  unnamed reaction, rxn42377; dG'0 -1.9 +/- 0.4 kcal/mol (eQuilibrator); MetaCyc RXN-14443
O2 + Gibberellin A12 + Reduced flavin <=> H2O + H+ + Gibberellin A53 + Flavin
  unnamed reaction, rxn42378; MetaCyc RXN1F-143
H2O + ATP + a C52-alpha-meroacyl-[acp] <=> PPi + ACP + CPD1G-124
  C52-alpha-meroacyl-[acp] synthetase, rxn42380; MetaCyc RXN1G-3993; not balanced as written (MI:C:-3/H:-4/N:-1/O:-1/R:-1|CI:-2)
S-Adenosyl-L-methionine + 3',4',5'-trimethylmyricetin <=> S-Adenosyl-homocysteine + H+ + 3,3',4',5'-tetramethylmyricetin
  unnamed reaction, rxn42381; MetaCyc RXN-13918
O2 + Campesterol + Reduced flavin <=> H2O + H+ + Flavin + 22alpha-Hydroxy-campesterol
  unnamed reaction, rxn42382; MetaCyc RXN-4225
Nicotinate ribonucleotide + 5-methoxy-6-methylbenzimidazole <=> H+ + Niacin + 5-methoxy-6-methylbenzimidazole ribotide phosphate
  unnamed reaction, rxn42384; MetaCyc RXN-19301
O2 + Atrazine + Donor-H2 <=> H2O + Acetaldehyde + Deethylatrazine + Acceptor
  unnamed reaction, rxn42386; MetaCyc R461-RXN; not balanced as written (CPDFORMERROR)
H+ + 2,4-dibromo-6-(2,4-dibromo-6-hydroxyphenoxy)phenol <=> HBr + 3,6,8-tribromooxanthren-1-ol
  unnamed reaction, rxn42387; MetaCyc RXN-19111
coelenterazine disulfonate dioxetanone => CO2 + Oxidized Watasenia luciferin
  unnamed reaction, rxn42388; MetaCyc RXN-18873
Propionyl-CoA + Ethanol <=> CoA + ethyl propanoate
  unnamed reaction, rxn42391; MetaCyc RXN-18670
O2 + 2 H+ + Farnesyldiphosphate + 2 Reduced-ferredoxins <=> H2O + 2 Oxidized-ferredoxins + (2E,6E,10E)-12-hydroxy-3,7,11-trimethyldodeca-2,6,10-trien-1-yl phosphonatooxyphosphonate
  unnamed reaction, rxn42392; MetaCyc RXN-16851
ATP + Pre-tRNA-3-prime-half-molecules <=> ADP + H+ + p-his-tRNAS
  unnamed reaction, rxn42393; MetaCyc RXN-17940
UDP-glucose + (+)-secoisolariciresinol monoglucoside <=> UDP + H+ + (+)-secoisolariciresinol diglucoside
  unnamed reaction, rxn42394; dG'0 -3.0 +/- 0.6 kcal/mol (eQuilibrator); MetaCyc RXN-15443
ATP + NADPH + O2 + S-Adenosyl-L-methionine + L-Valine + CPD-17923 <=> H2O + NADP + PPi + AMP + S-Adenosyl-homocysteine + H+ + CPD-17924
  unnamed reaction, rxn42396; MetaCyc RXN-16645
H2O2 + N-terminal-L-cysteine-sulfinate <=> H2O + N-terminal-L-cysteine-sulfonate
  unnamed reaction, rxn42397; MetaCyc RXN-17883
NADPH + H+ + ergosta-7,25(27)-dienol => NADP + ergost-7-enol
  unnamed reaction, rxn42400; dG'0 -15.4 +/- 0.4 kcal/mol (eQuilibrator); MetaCyc RXN-13882
O2 + 2-Oxoglutarate + fusicocca-2,10(14)-diene-8beta,16-diol => CO2 + Succinate + fusicocca-1,10(14)-diene-3,8beta,16-triol
  unnamed reaction, rxn42402; MetaCyc RXN-15593
O2 + Isopentenyl-ATP + Reduced flavin <=> H2O + H+ + Flavin + trans-Zeatin riboside triphosphate
  unnamed reaction, rxn42403; MetaCyc RXN-4304
CPD-1100 + UDP-D-galactopyranose <=> UDP + H+ + CPD-7188
  unnamed reaction, rxn42404; MetaCyc GANGLIOSIDE-GALACTOSYLTRANSFERASE-RXN
Acetyl-CoA + L-methionyl-L-glutamyl-Protein <=> CoA + H+
  unnamed reaction, rxn42405; MetaCyc RXN-17853; not balanced as written (MI:C:-12/H:-18/N:-2/O:-5/R:-1/S:-1|CI:1)
O2 + H+ + Stachydrine + NADH-P-OR-NOP <=> H2O + Formaldehyde + monomethyl proline + NAD-P-OR-NOP
  unnamed reaction, rxn42406; MetaCyc R501-RXN
H+ + Sulfite + H2S + Menaquinones <=> H2S2O3 + Menaquinols
  unnamed reaction, rxn42407; MetaCyc RXN-18001
O2 + FMN => H2O + 8-demethyl-8-formylriboflavin 5'-phosphate
  unnamed reaction, rxn42408; MetaCyc RXN-18509; Rhea 56172, 56173, 56174, 56175
2,5-dichloro-3-oxoadipate <=> H+ + Cl- + 5-chloromaleylacetate
  unnamed reaction, rxn42409; MetaCyc RXN-18363
(3R,4R)-7,2,4,2'-tetrahydroxy-4',5'-methylenedioxyisoflav-3-ene => H2O + (+)-6a-Hydroxymaackiain
  unnamed reaction, rxn42411; MetaCyc RXN-16377
O2 + 4-Hydroxybenzyl cyanide + Reduced flavin <=> H2O + H+ + Flavin + (R)-4-hydroxymandelonitrile
  unnamed reaction, rxn42412; MetaCyc RXN-13622
L-Cysteine + L-Cysteine-Desulfurases <=> L-Alanine + C15812
  L-cysteine:[enzyme cysteine] sulfurtransferase, rxn42413; MetaCyc RXN-22700, RXN0-308; not balanced as written (MI:C:1/N:1/O:1|CI:-1)
O2 + Diketol + Reduced-Flavoproteins <=> H2O + H+ + 2,22-Dideoxy-3-dehydroecdysone + Oxidized-Flavoproteins
  unnamed reaction, rxn42414; MetaCyc RXN-14680
O2 + 2 H+ + Phytanate + 2 Reduced-ferredoxins <=> H2O + 2 Oxidized-ferredoxins + 16-hydroxy-3,7,11,15-tetramethylhexadecanoate
  unnamed reaction, rxn42415; MetaCyc RXN-16847
H2O + Sophorosyloxy-FAs-O-6-Diacet <=> Acetate + H+ + Sophorosyloxy-FAs-O-6-Acet
  sophorosyloxyfatty acid 6',6''-diacetate acetylesterase, rxn42416; MetaCyc RXN-13889; not balanced as written (CPDFORMERROR)
NAD + CoA + L-Lactaldehyde <=> NADH + H+ + Lactoyl-CoA
  unnamed reaction, rxn42417; dG'0 -3.0 +/- 0.5 kcal/mol (eQuilibrator); MetaCyc RXN-15729
ETR-Quinones + (+)-DCA-C <=> ETR-Quinols + (+)-DCA-CL
  unnamed reaction, rxn42419; MetaCyc RXN-17550
H2O + C2-Proteins <=> C2a-Proteins + C2b-Proteins
  unnamed reaction, rxn42422; MetaCyc RXN-7940, RXN-7943; not balanced as written (CPDFORMERROR)
2-chloro-2-hydroxyethyl-CoM => H+ + Cl- + 2-oxoethyl-CoM
  unnamed reaction, rxn42423; MetaCyc RXN-17586
hn + a dimer of adjacent thymidines in DNA <=> thymidylyl-(3'-5')-thymidylate (in DNA)
  unnamed reaction, rxn42424; MetaCyc RXN-19245
NADH + O2 + H+ + 3-hydroxy-5-methyl-benzoate => H2O + NAD + 3-methylgentisate
  unnamed reaction, rxn42426; MetaCyc RXN-16950
H2O + two linked disacharide pentapeptide murein units (uncrosslinked, middle of chain) <=> L-Ala-D-Glu-meso-A2pm-D-Ala-D-Ala + a peptidoglycan dimer with pentapeptide stem (meso-diaminopimelate containing)
  unnamed reaction, rxn42427; dG'0 -0.1 +/- 0.5 kcal/mol (eQuilibrator); MetaCyc RXN-16938
2 H2O + dUTP => 2 Phosphate + 2 H+ + dUMP
  unnamed reaction, rxn42430; dG'0 -13.3 +/- 1.6 kcal/mol (dGPredictor); MetaCyc RXN-14199; Rhea 64964, 64965, 64966, 64967
NADH + H+ + (2E,11Z,14Z,17Z)-eicosatetraenoyl-CoA => NAD + (11Z,14Z,17Z)-icosa-11,14,17-trienoyl-CoA
  unnamed reaction, rxn42433; dG'0 -15.5 +/- 0.4 kcal/mol (eQuilibrator); MetaCyc RXN-12997
O2 + Kaempferide + Reduced flavin <=> H2O + Formaldehyde + H+ + Flavin + Kaempferol
  unnamed reaction, rxn42434; MetaCyc RXN66-596
O2 + 2-Oxoglutarate + an-Nsup1sup-methyladenine-in-DNA <=> CO2 + Succinate + Formaldehyde + H+ + DNA-Adenines
  unnamed reaction, rxn42435; MetaCyc RXN-18737
Fusaric acid <=> 2 H+ + 9,10-dehydrofusarate
  unnamed reaction, rxn42438; dG'0 2.7 +/- 0.6 kcal/mol (eQuilibrator); MetaCyc RXN-16720; not balanced as written (CI:2)
ATP + CoA + 4-hydroxypentanoate <=> PPi + AMP + 4-hydroxypentanoyl-CoA
  unnamed reaction, rxn42439; dG'0 -3.2 +/- 1.6 kcal/mol (dGPredictor); MetaCyc RXN-19192
O2 + 2-(dihydroxymethyl)furan => H2O2 + H+ + 2-Furoate
  unnamed reaction, rxn42440; MetaCyc RXN-13100
H2O + NAD-P-OR-NOP + iso-arabidopaldehyde <=> 2 H+ + NADH-P-OR-NOP + iso-arabidopate
  unnamed reaction, rxn42442; MetaCyc RXN-16817
3 NADP + Bacterio-chlorophyll b <=> 3 NADPH + 4 H+ + geranylgeranyl bacteriochlorophyllide b
  unnamed reaction, rxn42443; MetaCyc RXN-17483
3 O2 + Obtusifoliol + 3 Reduced flavin <=> 4 H2O + Formate + 4 H+ + delta8,14 -Sterol + 3 Flavin
  unnamed reaction, rxn42444; MetaCyc 1.14.13.70-RXN
3 H+ + Oxidized-Flavoproteins + 2 Cob-I-alamin-CblC <=> Reduced-Flavoproteins + 2 CPD-20917
  unnamed reaction, rxn42445; MetaCyc RXN-19371
O2 + Reduced flavin + omega-oxomenaquinone-4 <=> H2O + 2 H+ + Flavin + omega-carboxymenaquinone-4
  unnamed reaction, rxn42447; MetaCyc RXN-19675
H2O + quercetin 3,4'-O-diglucoside <=> D-Glucose + quercetin 4'-O-glucoside
  unnamed reaction, rxn42448; dG'0 13.6 +/- 0.4 kcal/mol (eQuilibrator); MetaCyc RXN-13784
NADPH + O2 + H+ + Arachidonate => H2O + NADP + (15R)-hydroxyeicosapentaenoate
  unnamed reaction, rxn42449; MetaCyc RXN66-487
hn + DNA-deoxycytidine-thymidine-dimer <=> DNA-Cytosines + DNA-thymidines
  unnamed reaction, rxn42450; MetaCyc DEOXYRIBODIPYRIMIDINE-PHOTOLYASE-RXN
(L-Seryl)adenylate + ACP <=> AMP + H+ + Seryl-Seryl-Carrier-Proteins
  unnamed reaction, rxn42453; MetaCyc RXN-16905; not balanced as written (MI:C:3/H:4/N:1/O:1/R:1|CI:2)
H2O + GSH + Methacrylyl-CoA => CoA + H+ + 2-(glutathion-S-yl)-2-carboxypropane
  unnamed reaction, rxn42454; dG'0 -13.1 +/- 0.8 kcal/mol (eQuilibrator); MetaCyc RXN-16193
NAD + 4-Pyridoxate <=> NADH + H+ + 5-formyl-3-hydroxy-2-methylpyidine-4-carboxylate
  unnamed reaction, rxn42455; dG'0 6.9 +/- 0.3 kcal/mol (eQuilibrator); MetaCyc RXN-19622
Malonyl-CoA + arabidopsis anthocyanin A3 <=> CoA + arabidopsis anthocyanin A5
  unnamed reaction, rxn42456; dG'0 0.7 +/- 0.6 kcal/mol (eQuilibrator); MetaCyc RXN-15331
UDP-glucose + Open-tautomer-2-hydroxyflavanones <=> UDP + H+ + 3-C-gluc-tautomer-2-hydroxyflavanones
  unnamed reaction, rxn42457; MetaCyc RXN-18732
O2 + 2 H+ + Oleoyl-groups + 2 Reduced-ferredoxins <=> 2 H2O + Linoleoyl-groups + 2 Oxidized-ferredoxins
  unnamed reaction, rxn42460; MetaCyc RXN-16036
H2O + afrormosin-7-O-glucoside <=> D-Glucose + H+ + Afrormosin
  unnamed reaction, rxn42461; MetaCyc RXN-9439
4-coumaryl-4-coumarate => CO2 + (7R)-(E)-hinokiresinol
  unnamed reaction, rxn42462; MetaCyc RXN-16372
H2O + 2-[(2'-methylsulfanyl)hexyl]maleate <=> 3-(6'-Methylthio)hexylmalate
  unnamed reaction, rxn42463; dG'0 0.3 +/- 0.5 kcal/mol (eQuilibrator); MetaCyc RXN-18191
O2 + 5 H+ + Tetrachloromethane + 6 Reduced-Putidaredoxins <=> 2 H2O + Cl- + Chloroform + 6 Oxidized-Putidaredoxins
  unnamed reaction, rxn42465; MetaCyc R525-RXN
3 O2 + 9beta-Pimara-7,15-diene + 3 Reduced flavin <=> 4 H2O + 4 H+ + 3 Flavin + 9beta-Pimara-7,15-dien-19-oate
  unnamed reaction, rxn42466; MetaCyc RXN-12883
NADP + LC-ACYL-SN-GLYCEROL-3P <=> NADPH + H+ + CPD-415
  unnamed reaction, rxn42468; MetaCyc RXN3O-1070
NADH + O2 + H+ + Adonixanthin => H2O + NAD + 2-hydroxyadonixanthin
  unnamed reaction, rxn42469; MetaCyc RXN-16439
3 H+ + 3-Prime-Phosphate-Terminated-RNAs + RNA-3-prime-P-cyclase-L-His-adenylate <=> Protein-Histidines + RNA-with-3-prime-pp-5-prime-A-cap
  unnamed reaction, rxn42472; MetaCyc RXN-17931
H2O + 3-methylbutanol-cysteinylglycine <=> Glycine + S-(4-hydroxy-1-methylpentanyl)-L-cysteine
  unnamed reaction, rxn42473; dG'0 -2.4 +/- 0.6 kcal/mol (eQuilibrator); MetaCyc RXN-19731
S-Adenosyl-L-methionine + H+ + 2,4-dibromo-6-(2,4-dibromo-6-hydroxyphenoxy)phenol <=> S-Adenosyl-homocysteine + 2MeO,6'OH-BDE68
  unnamed reaction, rxn42476; MetaCyc RXN-19105
O2 + 2 H+ + 1-(9Z,12Z-octadecadienoyl)-2-hexadecanoyl-sn-glycero-3-phospho-(1'-sn-glycerol) + 2 Reduced-ferredoxins <=> 2 H2O + 1-(9Z,12Z-octadecadienoyl)-2-(3E-hexadecenoyl)-sn-glycero-3-phospho-(1'-sn-glycerol) + 2 Oxidized-ferredoxins
  unnamed reaction, rxn42477; MetaCyc RXN-8318
NADH + H+ + 3-oxo-(11Z)-octadecenoyl-CoA <=> NAD + (S)-3-hydroxy-(11Z)-octadecenoyl-CoA
  unnamed reaction, rxn42480; dG'0 -6.4 +/- 0.3 kcal/mol (eQuilibrator); MetaCyc RXN-17786
O2 + 2,3-dihydroxy-4-anisate => H+ + 2-hydroxy-3-carboxy-6-methoxy-hexa-2,4-dienoate
  unnamed reaction, rxn42481; MetaCyc RXN-18111
NADPH + O2 + 2 H+ + 4-hydroxyisophthalate => H2O + NADP + CO2 + Protocatechuate
  unnamed reaction, rxn42482; MetaCyc RXN-16974
O2 + 6-Oxocampestanol + Reduced flavin <=> H2O + H+ + Flavin + Cathasterone
  unnamed reaction, rxn42484; MetaCyc RXN-715
H2O + 2-Methylbutyryl-CoA => CoA + H+ + 2-Methylbutyrate
  2-methylbutanoyl-CoA thioesterase, rxn42485; dG'0 -7.0 +/- 0.4 kcal/mol (eQuilibrator); MetaCyc RXN-15031; Rhea 66980, 66981, 66982, 66983
meso-Tartrate + 1-O-coumaroyl-beta-D-glucose <=> D-Glucose + (2R,3S)-trans-coutarate
  p-coumaroylglucose tartrate acyltransferase, rxn42486; dG'0 1.8 +/- 0.6 kcal/mol (eQuilibrator); MetaCyc RXN-15359
H2O + 3-acetyl T-2 <=> Acetate + H+ + 3'-hydroxy T-2
  3-acetyl T-2 toxin esterase, rxn42489; MetaCyc RXN-17042
D-Tagatose 6-phosphate <=> keto-D-tagatose 6-phosphate
  unnamed reaction, rxn42493; dG'0 1.1 +/- 0.2 kcal/mol (eQuilibrator); MetaCyc RXN-16992
2 NADPH + 2 H+ + (9Z,11E)-tetradec-9,11-dienoyl-CoA <=> 2 NADP + CoA + (9Z,11E)-tetradeca-9,11-dien-1-ol
  unnamed reaction, rxn42497; dG'0 -5.3 +/- 0.6 kcal/mol (eQuilibrator); MetaCyc RXN-16550
Thiocyanate <=> isothiocyanate
  unnamed reaction, rxn42499; MetaCyc RXN-18232
H2O + 4-methylphenyl adenosylcobamide 5'-phosphate <=> Phosphate + 4-methylphenyl adenosylcobamide
  unnamed reaction, rxn42500; MetaCyc RXN-19314
cis-octadec-9-enoyl-coa + 1-(9Z-octadecenoyl)-sn-glycero-3-phosphoethanolamine <=> CoA + 1,2-(9Z-octadecenoyl)-sn-glycero-3-phosphoethanolamine
  unnamed reaction, rxn42501; dG'0 -0.3 +/- 0.6 kcal/mol (eQuilibrator); MetaCyc RXN-15036
O2 + 2 H+ + 1-(9Z-octadecenoyl)-2-hexadecanoyl-3-O-beta-D-galactosyl-sn-glycerol + 2 Reduced-ferredoxins <=> 2 H2O + 1-(9Z-octadecenoyl)-2-(7Z-hexadecenoyl)-3-O-beta-D-galactosyl-sn-glycerol, + 2 Oxidized-ferredoxins
  unnamed reaction, rxn42502; MetaCyc RXN-1728
ATP + CoA + 7-hydroxydodecanoate <=> PPi + AMP + 7-hydroxydodecanoyl-CoA
  butanoate:CoA ligase (AMP-forming), rxn42506; dG'0 -3.2 +/- 1.6 kcal/mol (dGPredictor); MetaCyc RXN-12184
O2 + Reduced flavin + (+)-7-epi-12-oxojasmonoyl-L-isoleucine <=> H2O + 2 H+ + Flavin + (+)-7-epi-12-hydroxy-12-oxojasmonoyl-L-isoleucine
  unnamed reaction, rxn42509; MetaCyc RXN-18480